Cbx2: innate immunity interactions
Curated in InnateDB. Organism: Mus musculus.

- Cbx2 interacts with Dnmt3b (physical association). anti bait coimmunoprecipitation, PMID 17726103; affinity chromatography technology, PMID 17726103
- Slc11a1 interacts with Cbx2 (physical association). affinity chromatography technology, PMID 17726103; anti bait coimmunoprecipitation, epithelial cell, teratocarcinoma cell line, PMID 17726103